EC 3.4.23.B2: Simian immunodeficiency virus proteinase (BRENDA)
Reaction: The enzyme may have a wide substrate specificity. Good cleavage of the peptide bonds Met-Met and Tyr-Pro. Cleavage is also observed at Phe-Pro, Phe-Leu, Leu-Phe, Leu-Ala, Glu-Ala and Tyr-Ala
Class: Hydrolases > Acting on peptide bonds (peptidases) > Aspartic endopeptidases
Synonyms: More, Pol polyprotein, retropepsin, Simian immunodeficiency virus protease, simian immunodeficiency virus retropepsin, SIV PR, SIV protease, SIV proteinase, SIV retropepsin, SIV-PR

Fukasawa, M.; Miura, T.; Hasegawa, A.; Mirikawa, S.; Tsujimoto, H.; Miki, K.; Kitamura, T.; Hayami, M. Sequence of simian immunodeficiency virus from African green monkey, a new member of HIV/SIV group (1988), Nature, 33, 457-461.
Organisms: Simian immunodeficiency virus
Protein: gag-pol (P05895) (TYO-1 isolate)

Wilderspin, A.F.; Sugrue, R.J. Crystallization and preliminary X-ray investigation of recombinant simian immunodeficiency virus proteinase (1993), J. Mol. Biol., 231, 1139-1142.
Organisms: Simian immunodeficiency virus, Simian immunodeficiency virus mac251-32H
Protein: mac251-32H [Simian immunodeficiency virus, Simian immunodeficiency virus mac251-32H]
pI: 7.4 [Simian immunodeficiency virus]
Crystal structure: hanging drop method [Simian immunodeficiency virus]
Purification: SIVmac251-32H proteinase from recombinant Escherichia coli [Simian immunodeficiency virus]

Corr, B.R.; Wilderspin, A.F. Crystallization and biochemical characterisation of simian immunodeficiency virus proteinase mutant (1994), Biochem. Soc. Trans., 22, 55S.
Organisms: Simian immunodeficiency virus
Protein: wild-type and mutant enzymes K69H and D25N
Substrates and products: Lys-Ala-Arg-Val-Nle-(NO2)Phe-Glu-Ala-Nle-Gly + H2O -> Lys-Ala-Arg-Val-Nle + (NO2)Phe-Glu-Ala-Nle-Gly
Inhibitors (-): pepstatin A
Variants: D25N (totally inactive mutant enzyme, incapable of autoprocessing); K69H (the isoelectric point of the mutant enzyme is pH 7.0 compared to that of the wild-type enzyme of 7.4. The purified mutant enzyme is less soluble at low pH when concentrating sample in preparation for crystallization)
pH optimum: 5-5.5
pI: 7 (mutant enzyme K69H)
Crystal structure: hanging-drop crystallization of the K69H mutant enzyme with pepstatin A

Debouck, C. Substrate specificity of the human (type 1) and simian immunodeficiency virus proteases (1991), Adv. Exp. Med. Biol., 306, 407-415.
Organisms: Simian immunodeficiency virus, Simian immunodeficiency virus MAC
Protein: MAC [Simian immunodeficiency virus, Simian immunodeficiency virus MAC]
Substrates and products: galactokinase + H2O -> ? (galactokinase engineered with individual cleavage sites. Cleaves the sites in the order of decreasing preference: Met-Met, Phe-Pro, Leu-Phe, Tyr-Pro, Phe-Leu, Leu-Ala) [Simian immunodeficiency virus, Simian immunodeficiency virus MAC]
Cloning: expression in Escherichia coli [Simian immunodeficiency virus]

Sugrue, R.J.; Almond, N.; Kitchin, P.; Richardson, S.M.; Wilderspin, A.F. Purification of crystallizable recombinant SIVmac251-32H proteinase (1994), Protein Expr. Purif., 5, 76-83.
Organisms: Simian immunodeficiency virus, Simian immunodeficiency virus mac251-32H
Protein: mac251-32H [Simian immunodeficiency virus, Simian immunodeficiency virus mac251-32H]
Substrates and products: Lys-Ala-Arg-Val-Nle-(NO2)Phe-Glu-Ala-Nle-Gly + H2O -> Lys-Ala-Arg-Val-Nle + (NO2)Phe-Glu-Ala-Nle-Gly [Simian immunodeficiency virus, Simian immunodeficiency virus mac251-32H]
Metals and ions: NaCl (1 M NaCl, rate of substrate cleavage increases up to 4fold) [Simian immunodeficiency virus]
Inhibitors (-): pepstatin A (0.01-0.1 mM) [Simian immunodeficiency virus]; ZnCl2 (1 mM, no detectable activity) [Simian immunodeficiency virus]
Specific activity: 19.8 µmol/min/mg [Simian immunodeficiency virus]
Subunits: x * 10000, SDS-PAGE [Simian immunodeficiency virus]
Molecular weight: 10000 Da (x * 10000, SDS-PAGE) [Simian immunodeficiency virus]
pH optimum: 5.3 [Simian immunodeficiency virus]
pI: 7.4 [Simian immunodeficiency virus]
Stability: microcrystals are stable under mild acidic conditions [Simian immunodeficiency virus]
Storage: -80°C, in 10% glycerol, no loss of activity after 12 months [Simian immunodeficiency virus]
Cloning: cloned directly from proviral DNA of the infectious viral stock SIVmac251-32H(11/88 pool). SIVmac251-32H proteinase and ist flanking pol sequences are expressed in Escherichia coli as a fusion protein with most of the T7 bacteriophage gene 10 protein. The expressed protein forms cytoplasmic inclusion bodies which are solubilized in 8 M urea, and the recombinant enzyme is refolded, yielding active self-processing enzyme [Simian immunodeficiency virus]

Black, P.L.; Downs, M.B.; Lewis, M.G.; Ussery, M.A.; Dreyer, G.B.; Petteway, S.R., Jr.; Lambert, D.M. Antiretroviral activities of protease inhibitors against murine leukemia virus and simian immunodeficiency virus in tissue culture (1993), Antimicrob. Agents Chemother., 37, 71-77.
Organisms: Simian immunodeficiency virus
Inhibitors (-): SFK 107457 (IC50: 0.0102); SFK 108842 (IC50: 0.00013); SFK 108922 (IC50: below 0.000077 mM); SFK 109274 (IC50: above 0.02 mM); SFK 17461 (IC50: 0.0048 mM); SKF 108390 (IC50: 0.00063); SKF 108907 (IC50: 0.008 mM)
IC50: 0.000077 mM for SFK 108922 (IC50: below 0.000077 mM); 0.00013 mM for SFK 108842 (IC50: 0.00013 mM); 0.00063 mM for SKF 108390 (IC50: 0.00063 mM); 0.0048 mM for SFK 17461 (IC50: 0.0048 mM); 0.008 mM for SKF 108907 (IC50: 0.008 mM); 0.0102 mM for SFK 107457 (IC50: 0.0102 mM); 0.02 mM for SFK 109274 (IC50: above 0.02 mM)

Bechtold, C.M.; Patrick, A.K.; Alam, M.; Greytok, J.; Tino, J.A.; Chen, P.; Gordon, E.; Ahmad, S.; Barrish, J.C.; et al. Antiviral properties of aminodiol inhibitors against Human immunodeficiency virus and protease (1995), Antimicrob. Agents Chemother., 39, 374-379.
Organisms: Simian immunodeficiency virus, Simian immunodeficiency virus mac251
Protein: mac251 [Simian immunodeficiency virus, Simian immunodeficiency virus mac251]
Inhibitors (-): A-77003 [Simian immunodeficiency virus]; BMS 186,318 [Simian immunodeficiency virus]; Ro-31-8959 [Simian immunodeficiency virus]

Tomasselli, A.G.; Bannow, C.A.; Deibel, M.R., Jr.; Hui, J.O.; Zurcher-Neely, H.A.; Reardon, I.M.; Smith, C.W.; Heinrikson, R.L. Chemical synthesis of a biotinylated derivative of the simian immunodeficiency virus protease. Purification by avidin affinity chromatography and autocatalytic activation (1992), J. Biol. Chem., 267, 10232-10237.
Organisms: Simian immunodeficiency virus
Protein: chemically synthesized enzyme
Substrates and products: biotin-Gly-Gly-Asp-Arg-Gly-Phe-Ala-Ala-Pro-Gln-Phe-Ser-Leu-Trp-Arg-Arg + H2O -> biotin-Gly-Gly-Asp-Arg-Gly-Phe-Ala-Ala + Pro-Gln-Phe-Ser-Leu-Trp-Arg-Arg; cleavage site in Lys-PE40, a construct based upon the Pseudomonas exotoxin OE66 that is missing domain I are: ANL-1-AEEA and GDAL389-LERN; oxidized insulin B chain + H2O -> ? (cleavage sites: HLVE13-ALYL and EALY16-LVC[SO3-]G); troponin C + H2O -> ? (cleavage sites: EEEL97-AECF and AEEL117-AEIF); Val-Ser-Gln-Asn-Tyr-Pro-Ile-Val + H2O -> Val-Ser-Gln-Asn-Tyr + Pro-Ile-Val
Inhibitors (-): 1-naphthoxyacetyl-His-cyclohexylacetyl-PSI[CH(OH)CH(OH)]Val-Ile-2-pyridylmethylamine; Ac-cyclohexylacetyl-PSI[CH(OH)CH2]Val-Glu-Arg-NH2; H-Val-Ser-Gln-Asn-Leu-PSI[CH(OH)CH2]Val-Ile-Val-OH; phenoxyacetyl-His-cyclohexylacetyl-PSI[CH(OH)CH(OH)]Phe-Ile-2-pyridylmethylamine; phenoxyacetyl-His-Leu-PSI[CH(OH)CH2]Phe-Ile-2-pyridylmethylamine
Ki: 0.006 mM for H-Val-Ser-Gln-Asn-Leu-PSI[CH(OH)CH2]Val-Ile-Val-OH (pH 5.5, 30°C); 0.023 mM for 1-naphthoxyacetyl-His-cyclohexylacetyl-PSI[CH(OH)CH(OH)]Val-Ile-2-pyridylmethylamine (pH 5.5, 30°C); 0.19 mM for phenoxyacetyl-His-Leu-PSI[CH(OH)CH2]Phe-Ile-2-pyridylmethylamine (pH 5.5, 30°C); 0.2 mM for Ac-cyclohexylacetyl-PSI[CH(OH)CH2]Val-Glu-Arg-NH2 (pH 5.5, 30°C); 0.49 mM for phenoxyacetyl-His-cyclohexylacetyl-PSI[CH(OH)CH(OH)]Phe-Ile-2-pyridylmethylamine (pH 5.5, 30°C)

Caldera, P.S.; Yu, Z.; Knegtel, R.M.; McPhee, F.; Burlingame, A.L.; Craik, C.S.; Kuntz, I.D.; Ortiz de Montellano, P.R. Alkylation of a catalytic aspartate group of the SIV protease by an epoxide inhibitor (1997), Bioorg. Med. Chem., 5, 2019-2027.
Organisms: Simian immunodeficiency virus
Substrates and products: aminobenzoyl-Thr-Ile-Nle-Phe(p-NO2)-Gln-Arg-NH2 + H2O -> ?
Inhibitors (-): 9H-fluoren-9-ylmethyl 7-oxa-3-azabicyclo[4.1.0]heptane-3-carboxylate (specific irreversible inhibition, t1/2 for inactivation is 240 min with a 0.1 mM inhibitor concentration); development of a more efficient irreversible inhibitor can be achieved by optimizing the interactions of the inhibitor with the protein while preserving the favorable reactivity and orientation of the epoxide moiety; U-85548 (i.e. Val-Ser-Gln-Asn-Leu-PSI[CH(OH)CH2]-Val-Ile-Val)

Wu, X.; Liu, H.; Xiao, H.; Conway, J.A.; Kappes, J.C. Inhibition of human and simian immunodeficiency virus protease function by targeting Vpx-protease-mutant fusion protein into viral particles (1996), J. Virol., 70, 3378-3384.
Organisms: Simian immunodeficiency virus
Inhibitors (-): fusion of HIV-2-Vpx with an enzymatically defective proteases mutant, PR. The Vpx-PR-mutant fusion protein, Vpx-PRM is expressed and packaged efficiently into simian immunodeficiency virus. VpxPRM specifically inhibits the function of the viral protease

Rose, R.B.; Craik, C.S.; Stroud, R.M. Domain flexibility in retroviral proteases: Structural implications for drug resistant mutations (1998), Biochemistry, 37, 2607-2621.
Organisms: Simian immunodeficiency virus
Crystal structure: unliganded SIV protease crystals are grown by hanging drop vapor diffusion. Domain flexibility and structural implications for drug resistant mutations

Grant, S.K.; Deckman, I.C.; Minnich, M.D.; Culp, J.; Franklin, S.; Dreyer, G.B.; Tomaszek, T.A., Jr.; Debouck, C.; Meek, T.D. Purification and biochemical characterization of recombinant simian immunodeficiency virus protease and comparison to human immunodeficiency virus type 1 protease (1991), Biochemistry, 30, 8424-8434.
Organisms: Simian immunodeficiency virus
Substrates and products: Ac-Ala-Thr-Leu-Asn-Phe-Pro-Ile-Ser-Pro-Ile-Glu-NH2 + H2O -> Ac-Ala-Thr-Leu-Asn-Phe + Pro-Ile-Ser-Pro-Ile-Glu-NH2; Ac-Arg-Ala-Ser-Gln-Asn-Tyr-Pro-Val-Val-NH2 + H2O -> Ac-Arg-Ala-Ser-Gln-Asn-Tyr-OH + Pro-Val-Val-NH2; Ac-Arg-Lys-Ile-Leu-Phe-Leu-Asp-Gly-NH2 + H2O -> Ac-Arg-Lys-Ile-Leu + Phe-Leu-Asp-Gly-NH2; Ac-Ser-Gln-Asn-Tyr-Pro-Val-Val-NH2 + H2O -> Ac-Ser-Gln-Asn-Tyr + Pro-Val-Val-NH2; acetyl-Arg-Ala-Ser-Gln-Asn-Tyr-Pro-Val-Val + H2O -> acetyl-Arg-Ala-Ser-Gln-Asn-Tyr + Pro-Val-Val
Inhibitors (-): 1,2-epoxy-3-(4-nitrophenoxy)propane (i.e. EPNP; irreversible inactivation, half-maximal inactivation at 8.6 mM); amastatin; chymostatin; pepstatin A
Ki: 0.003 mM for pepstatin A (pH 6, 37°C); 0.3 mM for chymostatin (pH 6, 37°C); 0.3 mM for amastatin (pH 6, 37°C)
KM: 0.3 mM for Ac-Arg-Lys-Ile-Leu-Phe-Leu-Asp-Gly-NH2 (pH 6, 37°C); 3.1 mM for acetyl-Arg-Ala-Ser-Gln-Asn-Tyr-Pro-Val-Val (pH 6, 37°C); 4.3 mM for Ac-Ser-Gln-Asn-Tyr-Pro-Val-Val-NH2 (pH 6, 37°C); 4.6 mM for Ac-Ala-Thr-Leu-Asn-Phe-Pro-Ile-Ser-Pro-Ile-Glu-NH2 (pH 6, 37°C)
kcat: 0.6 s-1 for Ac-Ala-Thr-Leu-Asn-Phe-Pro-Ile-Ser-Pro-Ile-Glu-NH2 (pH 6, 37°C); 1.3 s-1 for Ac-Arg-Lys-Ile-Leu-Phe-Leu-Asp-Gly-NH2 (pH 6, 37°C); 6.2 s-1 for acetyl-Arg-Ala-Ser-Gln-Asn-Tyr-Pro-Val-Val (pH 6, 37°C); 6.4 s-1 for Ac-Ser-Gln-Asn-Tyr-Pro-Val-Val-NH2 (pH 6, 37°C)
Subunits: dimer (2 * 10812, electrospray mass spectrometry); dimer (2 * 11600, SDS-PAGE)
Molecular weight: 10812 Da (2 * 10812, electrospray mass spectrometry); 11600 Da (2 * 11600, SDS-PAGE); 18000-19000 Da (gel filtration)
pH optimum: 5.5 (Ac-Ser-Gln-Asn-Tyr-Pro-Val-Val-NH2 or Ac-Arg-Lys-Ile-Leu-Phe-Leu-Asp-Gly as substrate)
pI: 8.2 (isoelectric focusing)
Stability: purified enzyme is unstable due to autopropteolysis
Storage: -70°C, 50 mM sodium acetate, pH 5.0, 5 mM EDTA, 10 mM DTT, 0.35 NaCl, 40% v/v glycerol
Cloning: expressed in Escherichia coli with a recombinant expression system

Grant, S.K.; Deckman, I.C.; Culp, J.S.; Minnich, M.D.; Brooks, I.S.; Hensley, P.; Debouck, C.; Meek, T.D. Use of protein unfolding studies to determine the conformational and dimeric stabilities of HIV-1 and SIV proteases (1992), Biochemistry, 31, 9491-9501.
Organisms: Simian immunodeficiency virus
Substrates and products: Ac-Arg-Ala-Ser-Gln-Asn-Tyr-Pro-Val-Val-NH2 + H2O -> Ac-Arg-Ala-Ser-Gln-Asn-Tyr-OH + Pro-Val-Val-NH2
Inhibitors (-): Ala-Ala-Phe-Psi[CH(OH)CH2]Gly-Val-ValOCH3
Ki: 0.000012 mM for Ala-Ala-Phe-Psi[CH(OH)CH2]Gly-Val-ValOCH3 (pH 4.7, 37°C)
Temperature optimum: 40 °C
Temperature range: 20-50 °C (20°C: 60% of maximal activity, 50°C: about 80% of maximal activity)
pH stability: 3-6 (60 min, stable); 7-8 (activity is slightly diminished, less than 30%, after preincubation at pH 7.0-8.0)
Thermal stability: 70 °C (thermal denaturation)
Stability: 8 M urea cause 50% quenching of the fluorescence emission
Renaturation: nearly total restoration of protein fluorescence upon cooling to 25°C of the enzyme which has been unfolded at 70°C

Zhao, B.; Winborne, E.; Minnich, M.D.; Culp, J.S.; Debouck, C.; Abdel-Meguid, S.S. Three-dimensional structure of a simian immunodeficiency virus protease/inhibitor complex. Implications for the design of human immunodeficiency virus type 1 and 2 protease inhibitors (1993), Biochemistry, 32, 13054-13060.
Organisms: Simian immunodeficiency virus
Inhibitors (-): to design inhibitors that are equally effective against HIV-1 and HIV-2, one must maintain a balance in the size of the side chains at P2, P1, P1', and P2'; SFK 107457
Crystal structure: complex of the enzyme bound to the inhibitor SKF107457, hanging drop method of vapor diffusion

Rose, R.B.; Craik, C.S.; Douglas, N.L.; Stroud, R.M. Three-dimensional structures of HIV-1 and SIV protease product complexes (1996), Biochemistry, 35, 12933-12944.
Organisms: Simian immunodeficiency virus
Crystal structure: SIV protease product complex, hanging drop vapor diffusion method

Rose, R.B.; Rose, J.R.; Salto, R.; Craik, C.S.; Stroud, R.M. Structure of the protease from simian immunodeficiency virus: complex with an irreversible nonpeptide inhibitor (1993), Biochemistry, 32, 12498-12507.
Organisms: Simian immunodeficiency virus
Inhibitors (-): 1,2-epoxy-3-(4-nitrophenoxy)propane (half-maximal inactivation rate at 8.04 mM; i.e. EPNP)
Variants: S4H (mutation does not significantly affect the kinetic parameters of the enzyme but stabilizes it approximately 4fold to autolysis. Crystals of the variant SIV PR S4H appear to have the same morphology as those obtained from wild-type enzyme)
pI: 5.1 (calculation with the program PREDICT)
Crystal structure: enzyme covalently bound to the inhibitor 1,2-epoxy-3-(p-nitrophenoxy)propane. Crystals of the variant SIV PR S4H appear to have the same morphology as those obtained from wild-type enzyme

Konvalinka, J.; Kraeusslich, H. Simian immunodeficiency virus retropepsin (2004), Handbook of Proteolytic Enzymes (Barrett, J. ; Rawlings, N. D. ; Woessner, J. F. , eds. ), 1, 158-160.
Organisms: Simian immunodeficiency virus
Reaction and mechanism: The enzyme may have a wide substrate specificity. Good cleavage of the peptide bonds Met-Met and Tyr-Pro. Cleavage is also observed at Phe-Pro, Phe-Leu, Leu-Phe, Leu-Ala, Glu-Ala and Tyr-Ala aspartic acid protease, structure-function relation ship, the active site conformation changes from open to closed upon substrate binding, overview
Substrates and products: SIV Gag precursor protein + H2O determination of cleavage sites and substrate specificity; products: (not stated)
Inhibitors (-): 1,2-epoxy-3-(4-nitrophenoxy)propane specific inhibition; several HIV-1 peptomimetic inhibitors also inhibit the SIV retropepsin, inhibitor binding structure; pepstatin A specific inhibition; SKF107457 a hydroxyethylene inhibitor
Post-translational modification: proteolytic modification the retropepsin is expressed as part of a larger polyprotein precursor, which it cleaves into functional proteins, the major autodegradation site of the enzyme is Phe3-Ser4
Variants: S4H site-directed mutagenesis, the mutation of the major autodegeneration site stabilizes the enzyme without significantly affecting the kinetic parameters
Subunits: dimer the active enzyme is a homodimer, each subunit contains an Asn-Thr-Gly aspartic acid protease motif
Crystal structure: crystal structure determination and analysis of free enzyme and enzyme-inhibitor complexes, e.g. with 1,2-epoxy-3-(4-nitrophenoxy)propane at 2.4 A resolution, or with SKF107457 at 2.5 A resolution
Cloning: expression in Escherichia coli, expression as N-terminally capped, biotin-labeled precursor
Purification: recombinant enzyme from Escherichia coli by ammonium sulfate fractionation, and ion exchange or affinity chromatography on a pepstatin A resin, recombinant N-terminally capped, biotin-labeled precursor by streptavidin affinity chromatography, the tag is autocatalytically cleaved after refolding of the enzyme
Renaturation: refolding from recombinant cytoplasmic inclusion bodies, refolding of recombinant N-terminally capped, biotin-labeled precursor
Application: SIV retropepsin can serve as an inhibitor-resistant retrovirus variant model of HIV-1 retropepsin
Names used: More the enzyme belongs to the A2 peptidase family; simian immunodeficiency virus retropepsin; SIV retropepsin
Organism: SIV, a lenti-retrovirus, derived from different monkey species, the virus is pathogenic not in all of the species, overview
Ki (mM): additional information

Rue, S.M.; Roos, J.W.; Tarwater, P.M.; Clements, J.E.; Barber, S.A. Phosphorylation and proteolytic cleavage of Gag proteins in budded simian immunodeficiency virus (2005), J. Virol., 79, 2484-2492.
Organisms: Simian immunodeficiency virus
Protein: SIV, a lenti-retrovirus
Natural substrates and products: Pr55Gag polyprotein + H2O -> ? (lentiviral Gag polyprotein, proteolytic processing for activation, cleavage in the late stages of life cycle, required for maturation of the virion meaning a structural rearrangement required for infectivity in budding virions, cleavage in the phosphorylated capsid domains, the enzyme is not influenced by the preceeding phosphorylation, but cleaved sites are no longer phosphorylated, while incompletely cleaved capsid domains are phosphorylated to a greater extent, overview)
Substrates and products: Pr55Gag polyprotein + H2O -> ? (lentiviral Gag polyprotein, cleavage in the phosphorylated capsid domains, the enzyme is not influenced by the preceeding phosphorylation, but cleaved sites are no longer phosphorylated, while incompletely cleaved capsid domains are phosphorylated to a greater extent, overview)
Variants: generation of an protease-inactive mutant of SIVmac239, the phosphorylation pattern of the mutant Pr55Gag protein is unaltered compared to the wild-type, overview
Names used: simian immunodeficiency virus retropepsin; SIV retropepsin

Nicholson, M.G.; Barber, S.A.; Clements, J.E. The SIVmac239 Pr55Gag isoform, SIV p43, suppresses proteolytic cleavage of Pr55Gag (2007), Virology, 360, 84-91.
Organisms: Simian immunodeficiency virus
Substrates and products: Pr55Gag polyprotein + H2O -> ? (PR cleaves Pr55Gag into its constituent domains: matrix (MA), capsid (CA), nucleocapsid (NC), and p6)
Variants: it is demonstrated that the SIVmac239 Pr55Gag isoform, SIV p43, suppresses proteolytic cleavage of Pr55Gag by viral protease
Names used: Simian immunodeficiency virus protease

Togami, H.; Shimura, K.; Okamoto, M.; Yoshikawa, R.; Miyazawa, T.; Matsuoka, M. Comprehensive in vitro analysis of simian retrovirus type 4 susceptibility to antiretroviral agents (2013), J. Virol., 87, 4322-4329.
Organisms: Simian immunodeficiency virus
Inhibitors (-): not inhibitory: HIV-protease inhibitors nelfinavir, saquinavir, darunavir